2,6-diisocyanatotoluene
Homo sapiens, Comparative Toxicogenomics Database, MeSH C026942

2,6-diisocyanatotoluene binds to protein:
- ALB (PMID 9124697)

2,6-diisocyanatotoluene results in increased expression of mRNA:
- ENPP2 (PMID 22952646)

2,6-diisocyanatotoluene results in increased expression of protein:
- ENPP2 (PMID 22952646)

Interactions in context:
- KN 62 inhibits the reaction [2,6-diisocyanatotoluene results in increased expression of ENPP2 mRNA] (PMID 22952646)
